# Chemotaxis response regulator protein-glutamate methylesterase (cheB, PA0173)

Organism: Pseudomonas aeruginosa PAO1
Location: Cytoplasm
General function: Involved in two-component response regulator activity
Specific function: Involved in the modulation of the chemotaxis system; catalyzes the demethylation of specific methylglutamate residues introduced into the chemoreceptors (methyl-accepting chemotaxis proteins) by CheR

## Reactions
Protein glutamate methyl ester + Water <=> Protein glutamate + Methanol
Protein L-glutamate O(5)-methyl ester + Water => protein L-glutamate + Methanol
protein-L-glutamate-O4-methyl-ester + Water => Protein-alpha-L-Glutamates + Methanol + Hydrogen ion

## Metabolites
Methanol; Water

## Gene Ontology
Component: cell part; cytoplasm; intracellular part
Function: carboxylesterase activity; catalytic activity; hydrolase activity; hydrolase activity, acting on ester bonds; molecular transducer activity; protein methylesterase activity; protein-glutamate methylesterase activity; signal transducer activity; two-component response regulator activity
Process: biological regulation; chemotaxis; regulation of biological process; regulation of gene expression; regulation of macromolecule metabolic process; regulation of metabolic process; regulation of transcription; regulation of transcription, DNA-dependent; response to chemical stimulus; response to stimulus; signal transmission; signaling process; two-component signal transduction system (phosphorelay)